Ligand: Siglecg
Organism: Mus musculus
Protein name: Sialic acid-binding Ig-like lectin 10

Receptors in cell-cell communication lists:
1. Aoc3 (Amine oxidase [copper-containing] 3): listed by ConnectomeDB2025; inferred from the human pair; PMID 19861682